Reaction: gibberellin A1 (MNXM1364179) + 2-oxoglutarate (MNXM1368744) + O2 (MNXM735438) = gibberellin A8 (MNXM1364210) + CO2 (MNXM13) + succinate (MNXM25)
Mass and charge balanced.
Compounds:
- gibberellin A1 (MNXM1364179; chebi:58524), C19H23O6, charge -1, SMILES C=C1C[C@]23C[C@@]1(O)CC[C@H]2[C@@]12CC[C@H](O)[C@@](C)(C(=O)O1)[C@H]2[C@@H]3C(=O)[O-]
- 2-oxoglutarate (MNXM1368744; chebi:16810), C5H4O5, charge -2, SMILES O=C([O-])CCC(=O)C(=O)[O-]
- O2 (MNXM735438; chebi:15379), O2, charge 0, SMILES O=O
- gibberellin A8 (MNXM1364210; chebi:58594), C19H23O7, charge -1, SMILES C=C1C[C@]23C[C@@]1(O)CC[C@H]2[C@@]12C[C@H](O)[C@H](O)[C@@](C)(C(=O)O1)[C@H]2[C@@H]3C(=O)[O-]
- CO2 (MNXM13; chebi:16526), CO2, charge 0, SMILES O=C=O
- succinate (MNXM25; chebi:30031), C4H4O4, charge -2, SMILES O=C([O-])CCC(=O)[O-]

The same reaction in each source database:
- Rhea: gibberellin A1 + 2-oxoglutarate + O2 = gibberellin A8 + succinate + CO2

Names: gibberellin 2beta-dioxygenase
EC numbers: 1.14.11.13 (gibberellin 2beta-dioxygenase)
Source identifiers: Rhea 15005
MetaNetX MNXR192119
